Automatic matches of the figure's words to Homo sapiens gene names (unchecked): KEAP1, CUL3, GSK3B, RBX1

Caption: NRF2 activation and nuclear translocation. Cullin3 (Cul3), ring box protein-1 (RBX1), antioxidant response elements (AREs), and the endoplasmic reticulum (ER).
Paper: Bioactive Compounds in Oxidative Stress-Mediated Diseases: Targeting the NRF2/ARE Signaling Pathway and Epigenetic Regulation. Muthu Thiruvengadam, et al. Antioxidants (Basel). 2021 Dec;10(12):1859. PMC8698417, F1
Pathway figure: Bioactive Compounds in Oxidative Stress-Mediated Diseases: Targeting the NRF2/ARE Signaling Pathway and Epigenetic Regulation
